Pathway: N-acetylmuramate degradation
Organism: Shigella dysenteriae serotype 1 (strain Sd197)

Class: Amino-sugar metabolism

Member: N-acetylmuramic acid 6-phosphate etherase, gene murQ (SDY_2624), UniProt Q32DC6, EC 4.2.1.126
  N-acetyl-D-muramate 6-phosphate + H2O = N-acetyl-D-glucosamine 6-phosphate + (R)-lactate [RHEA:26410]
  Evidence for the pathway: by sequence model
Regulator: HTH-type transcriptional regulator MurR, gene murR (SDY_2623), UniProt Q32DC7
  Function: Represses the expression of the murPQ operon involved in the uptake and degradation of N-acetylmuramic acid (MurNAc). Binds to two adjacent inverted repeats within the operator region. MurNAc 6-phosphate, the substrate of MurQ, is the specific inducer that weakens binding of MurR to the operator.
